Caption: Model for regulation of CPE production. This updated model for CPE regulation integrates result regarding the roles of the master regulator of sporulation Spo0A [], the sporulation-specific sigma factors [,], and the Agr-like quorum sensing system [] in the regulation of CPE production. Note that the precise mechanisms of regulation of CPE production by Spo0A and the Agr system remain unknown and thus indirect interactions are depicted with broken arrows or arrows and question marks. All regulatory factors shown are required for sporulation and all but SigG are also required for CPE production. CcpA (not shown) also controls CPE production and sporulation through an unknown pathway []. Adapted from [].
Paper: Clostridium perfringens Enterotoxin: Action, Genetics, and Translational Applications. John C. Freedman, et al. Toxins (Basel). 2016 Mar;8(3):73. PMC4810218, F3
Pathway figure: Model for regulation of CPE production
